Glycine biosynthesis in Archaeoglobus fulgidus (strain ATCC 49558 / DSM 4304 / JCM 9628 / NBRC 100126 / VC-16)

Class: Amino-acid biosynthesis

Sub-pathway: glycine from L-serine
Step 1 of 1: Serine hydroxymethyltransferase, gene glyA (AF_0852), UniProt O29406, EC 2.1.2.-
  5,10-methylenetetrahydromethanopterin + glycine + H2O = 5,6,7,8-tetrahydromethanopterin + L-serine [RHEA:47104]
  Cofactors: pyridoxal 5'-phosphate
  Location: Cytoplasm
  Evidence for the pathway: by sequence model
